L-lysine biosynthesis via DAP pathway in Brevibacillus brevis (strain 47 / JCM 6285 / NBRC 100599)

Class: Amino-acid biosynthesis

Sub-pathway: LL-2,6-diaminopimelate from (S)-tetrahydrodipicolinate (acetylase route)
Step 1 of 3: 2,3,4,5-tetrahydropyridine-2,6-dicarboxylate N-acetyltransferase, gene dapH (BBR47_39110), UniProt C0ZGH9, EC 2.3.1.89
  (S)-2,3,4,5-tetrahydrodipicolinate + acetyl-CoA + H2O = L-2-acetamido-6-oxoheptanedioate + CoA [RHEA:13085]
  Evidence for the pathway: by sequence model
Step 3 of 3: N-acetyldiaminopimelate deacetylase, gene BBR47_39090, UniProt C0ZGH7, EC 3.5.1.47
  N-acetyl-(2S,6S)-2,6-diaminopimelate + H2O = (2S,6S)-2,6-diaminopimelate + acetate [RHEA:20405]
  Function: Catalyzes the conversion of N-acetyl-diaminopimelate to diaminopimelate and acetate.
  Evidence for the pathway: by sequence model
